Pathway figure: The Role of UbiX in Escherichia coli Coenzyme Q Biosynthesis
Paper: The Role of UbiX in Escherichia coli Coenzyme Q Biosynthesis. Melissa Gulmezian, et al. Arch Biochem Biophys. ;467(2):144-153. PMC2475804, F1
Candidate Homo sapiens genes, from OCR of the figure and alias matching: COQ6, TH, COQ3, COQ2, COQ5, HP, PPOX, COQ7

Caption: Polyprenyl diphosphate synthases, Coq1p (S. cerevisiae) and IspB (E. coli), catalyze the formation of the isoprenoid tail. The tail lengths among different organisms vary and are specified by the specific polyprenyl diphosphate synthase enzyme present. For example, S. cerevisiae synthesize Q6, bearing six isoprene units, and E. coli produce Q8. In S. cerevisiae, the isoprene tail is attached to 4-hydroxybenzoic acid (4-HB) by Coq2p to form 3-hexaprenyl-4-hydroxybenzoate (HP6B); in E. coli, UbiA catalyzes this reaction to form 4-hydroxy-3-octaprenyl-benzoate (HP8B). At this point the pathways are proposed to diverge between prokaryotes and eukaryotes. E. coli genes products are identified as Ubi (and include IspB) and S. cerevisiae gene products are identified as COQ.
